dicarboxylate---CoA ligase
EC 6.2.1.23
Class: Ligases > Forming carbon-sulfur bonds > Acid-thiol ligases
Systematic name: omega-dicarboxylate:CoA ligase (AMP-forming)
Also called: carboxylyl-CoA synthetase; dicarboxylyl-CoA synthetase

## Reaction
- ATP + an alpha,omega-dicarboxylate + CoA = AMP + diphosphate + an omega-carboxyacyl-CoA

## Reactions in KEGG
- ATP + alpha,omega-Dicarboxylic acid + CoA <=> AMP + Diphosphate + omega-Carboxyacyl-CoA (R04157)

## Substrates
- ATP; alpha,omega-dicarboxylate; CoA

## Products
- AMP; diphosphate; omega-carboxyacyl-CoA

## Comment
- Acts on dicarboxylic acids of chain length C5 to C16; the best substrate is dodecanedioic acid.

## History
- EC 6.2.1.23 created 1989, modified 2011

## References
- Vamecq J et al. The microsomal dicarboxylyl-CoA synthetase. Biochem J 230:683-93 (1985) PMID:4062873
